# phosphoenolpyruvate:N-acetyl-D-mannosamine C-(1-carboxyvinyl)transferase (phosphate-hydrolysing, 2-carboxy-2-oxoethyl-forming)
KEGG reaction R01804

Equation:
N-Acetylneuraminate + Orthophosphate <=> N-Acetyl-D-mannosamine + Phosphoenolpyruvate + H2O

Compounds:
H2O (C00001, H2O)
Orthophosphate (C00009, H3PO4)
Phosphoenolpyruvate (C00074, C3H5O6P)
N-Acetylneuraminate (C00270, C11H19NO9)
N-Acetyl-D-mannosamine (C00645, C8H15NO6)

Substrate-product pairs:
N-Acetylneuraminate / N-Acetyl-D-mannosamine (RC00159)

Pathways:
Biosynthesis of various nucleotide sugars (map00541)
Metabolic pathways (map01100)
Biosynthesis of nucleotide sugars (map01250)

Modules:
CMP-Neu5Ac biosynthesis, bacteria, UDP-GlcNAc => CMP-Neu5Ac (M00922)

Enzymes:
4.1.3.20 Transferred to (EC 2.5.1.56)

Orthologs:
N-acetylneuraminate synthase (neuB, nnaB, K01654)

Cross-references:
RHEA: 19276
